A compound

Properties:
* Formula: C24H31FO6
* Exact mass: 434.2105
* Mol weight: 434.4977

Name of this compound: 9alpha-Fluoro-6alpha-methylprednisolone 21-acetate
KEGG compound C14625

Cross-references:
* CAS: 432-33-7
* PubChem: 17395625
* ChEBI: 34519
* NIKKAJI: J2.788.578K
